tris(2,3-dibromopropyl)isocyanurate
Mus musculus, Comparative Toxicogenomics Database, MeSH C541743

Tris(2,3-dibromopropyl)isocyanurate results in decreased expression of mRNA:
- Cyp17a1, Hsd17b4, Mki67 (PMID 37254606)

Tris(2,3-dibromopropyl)isocyanurate results in increased expression of protein:
- Bax (PMID 26558450)

Tris(2,3-dibromopropyl)isocyanurate results in decreased expression of protein:
- Bcl2 (PMID 26558450)

Tris(2,3-dibromopropyl)isocyanurate results in increased expression of mRNA:
- Cyp19a1 (PMID 37254606)

Tris(2,3-dibromopropyl)isocyanurate results in increased expression of:
- Trp53 (PMID 25042629)

Interactions in context:
- [Letrozole co-treated with tris(2,3-dibromopropyl)isocyanurate] results in decreased expression of CYP17A1 mRNA (PMID 37254606)
- [Letrozole co-treated with tris(2,3-dibromopropyl)isocyanurate] results in decreased expression of HSD17B4 mRNA (PMID 37254606)

Effects on cell and tissue processes:
- tris(2,3-dibromopropyl)isocyanurate results in increased apoptotic process, in Hepatocytes (PMID 25042629)
- tris(2,3-dibromopropyl)isocyanurate results in decreased cellular metabolic process, in Astrocytes, Cells, Cultured (PMID 37254606)
- tris(2,3-dibromopropyl)isocyanurate results in decreased endoplasmic reticulum organization, in Hepatocytes (PMID 25042629)
- tris(2,3-dibromopropyl)isocyanurate affects estrogen metabolic process, in Astrocytes, Cells, Cultured (PMID 37254606)
- [tris(2,3-dibromopropyl)isocyanurate affects estrogen metabolic process] which results in increased abundance of Estradiol, in Astrocytes, Cells, Cultured (PMID 37254606)
- tris(2,3-dibromopropyl)isocyanurate results in decreased glutathione biosynthetic process, in Hippocampus (PMID 26558450)
- tris(2,3-dibromopropyl)isocyanurate results in increased leukocyte migration involved in inflammatory response, in Lung (PMID 25042629)
- tris(2,3-dibromopropyl)isocyanurate results in increased lipid catabolic process, in Hippocampus (PMID 26558450)
- tris(2,3-dibromopropyl)isocyanurate results in decreased mitochondrion organization, in Hepatocytes (PMID 25042629)
- tris(2,3-dibromopropyl)isocyanurate results in decreased mitochondrion organization, in Lung (PMID 25042629)
- [Letrozole co-treated with tris(2,3-dibromopropyl)isocyanurate] affects progesterone metabolic process, in Astrocytes, Cells, Cultured (PMID 37254606)
- [[Letrozole co-treated with tris(2,3-dibromopropyl)isocyanurate] affects progesterone metabolic process] which results in increased abundance of Progesterone, in Astrocytes, Cells, Cultured (PMID 37254606)
- tris(2,3-dibromopropyl)isocyanurate affects progesterone metabolic process, in Astrocytes, Cells, Cultured (PMID 37254606)
- [tris(2,3-dibromopropyl)isocyanurate affects progesterone metabolic process] which results in increased abundance of Progesterone, in Astrocytes, Cells, Cultured (PMID 37254606)
- [Letrozole co-treated with tris(2,3-dibromopropyl)isocyanurate] affects progesterone secretion, in Astrocytes, Cells, Cultured, Extracellular Space (PMID 37254606)
- [[Letrozole co-treated with tris(2,3-dibromopropyl)isocyanurate] affects progesterone secretion] which results in increased secretion of Progesterone, in Astrocytes, Cells, Cultured, Extracellular Space (PMID 37254606)
- tris(2,3-dibromopropyl)isocyanurate affects progesterone secretion, in Astrocytes, Cells, Cultured, Extracellular Space (PMID 37254606)
- [tris(2,3-dibromopropyl)isocyanurate affects progesterone secretion] which results in increased secretion of Progesterone, in Astrocytes, Cells, Cultured, Extracellular Space (PMID 37254606)
- tris(2,3-dibromopropyl)isocyanurate results in decreased superoxide dismutase activity, in Hippocampus (PMID 26558450)
- [Letrozole co-treated with tris(2,3-dibromopropyl)isocyanurate] affects testosterone biosynthetic process, in Astrocytes, Cells, Cultured (PMID 37254606)
- [[Letrozole co-treated with tris(2,3-dibromopropyl)isocyanurate] affects testosterone biosynthetic process] which results in decreased abundance of Testosterone, in Astrocytes, Cells, Cultured (PMID 37254606)
- tris(2,3-dibromopropyl)isocyanurate affects testosterone biosynthetic process, in Astrocytes, Cells, Cultured (PMID 37254606)
- [tris(2,3-dibromopropyl)isocyanurate affects testosterone biosynthetic process] which results in decreased abundance of Testosterone, in Astrocytes, Cells, Cultured (PMID 37254606)
